conjugal transfer pilus assembly protein TraA
KEGG ortholog K12069
Symbol: traA

[Functional classification]
KEGG Orthology (KO) > Brite Hierarchies > Protein families: signaling and cellular processes > Secretion system
Secretion system > Type IV secretion system > Conjugal transfer pilus assembly protein

[Cross-references]
TC: 3.A.7.11.1

[References]
Hamilton HL et al. Neisseria gonorrhoeae secretes chromosomal DNA via a novel type IV secretion system. Mol Microbiol 55:1704-21 (2005) doi:10.1111/j.1365-2958.2005.04521.x
